ICAM4 (intercellular adhesion molecule 4 (Landsteiner-Wiener blood group))
Signalling relations curated in SPIKE. Organism: Homo sapiens.

Interacts with: ITGB1 (IP) [PMID 16189514]; ITGB2 (IP) [PMID 16189514]; RHAG (IP) [PMID 16189514]